mimosine biosynthesis (MetaCyc pathway; reactions matched in BKMS-react)

- L-mimosine synthase (EC 2.5.1.52): O-acetyl-L-serine + 3,4-dihydroxypyridine = 3-(3,4-dihydroxypyridin-1-yl)-L-alanine + acetate
   note: natural substrates
   ids: KEGG R04091; MetaCyc RXN-7461; BRENDA BR47543
Gene names in square brackets are Swiss-Prot proteins with that EC number.